Reaction: diphosphate (MNXM11) + phosphatidylethanolamine didodecanoyl (MNXM162980) + AMP (MNXM728294) = 2-Acyl-sn-glycero-3-phosphoethanolamine dodecanoyl (MNXM146494) + ATP (MNXM3) + dodecanoate (MNXM402)
Not balanced or not checked.
Compounds:
- diphosphate (MNXM11; chebi:33019), HO7P2, charge -3, SMILES [H]OP(=O)([O-])OP(=O)([O-])[O-]
- phosphatidylethanolamine didodecanoyl (MNXM162980; seedM:cpd15528)
- AMP (MNXM728294; chebi:456215), C10H12N5O7P, charge -2, SMILES NC1=NC=NC2=C1N=CN2[C@@H]1O[C@H](COP(=O)([O-])[O-])[C@@H](O)[C@H]1O
- 2-Acyl-sn-glycero-3-phosphoethanolamine dodecanoyl (MNXM146494; seedM:cpd15336)
- ATP (MNXM3; chebi:30616), C10H12N5O13P3, charge -4, SMILES NC1=NC=NC2=C1N=CN2[C@@H]1O[C@H](COP(=O)([O-])OP(=O)([O-])OP(=O)([O-])[O-])[C@@H](O)[C@H]1O
- dodecanoate (MNXM402; chebi:18262), C12H23O2, charge -1, SMILES CCCCCCCCCCCC(=O)[O-]

The same reaction in each source database:
- ModelSEED: ATP + ddca + 2-Acyl-sn-glycero-3-phosphoethanolamine dodecanoyl = PPi + AMP + H+ + phosphatidylethanolamine didodecanoyl

Names: 2-acyl-glycerophospho-ethanolamine acyltransferase (n-C12:0); 2AGPEAT120; acyl-[acyl-carrier-protein]--phospholipid O-acyltransferase
EC numbers: 2.3.1.40 (acyl-[acyl-carrier-protein]--phospholipid O-acyltransferase)
Source identifiers: ModelSEED rxn07946
MetaNetX MNXR135692
